Ier3 (MGI:MGI:104814)
GO-CAM causal activity model. Organism: Mus musculus.

Annotated activities:
- Ier3 acts causally upstream of or within negative regulation of systemic arterial blood pressure [PMID 16166241]
- Ier3 acts causally upstream of or within regulation of nucleocytoplasmic transport [PMID 20467439]
- Ier3 acts causally upstream of or within response to protozoan [PMID 19923449]
- Ier3 acts causally upstream of or within negative regulation of mitochondrial outer membrane permeabilization involved in apoptotic signaling pathway [PMID 19096392]
- Ier3 acts causally upstream of or within mitotic G2 DNA damage checkpoint signaling (occurs in fibroblast) [PMID 20467439]
- Ier3 acts causally upstream of or within regulation of reactive oxygen species metabolic process [PMID 19096392]
- Ier3 acts causally upstream of or within positive regulation of protein catabolic process [PMID 19096392]
- Ier3 acts causally upstream of or within regulation of DNA repair [PMID 20467439]
- Ier3 acts causally upstream of or within DNA damage response [GO_REF:0000008]
- Ier3 acts causally upstream of or within intrinsic apoptotic signaling pathway in response to DNA damage [PMID 11753682]
- Ier3 acts causally upstream of or within negative regulation of inflammatory response [PMID 19923449]
- Ier3 acts causally upstream of or within negative regulation of glycolytic process [PMID 19096392]
- Ier3 has protein binding; input Atp5if1 [PMID 19096392]
Other statements:
- Ier3 (located in nucleus (part of fibroblast)) [PMID 20467439]
- Ier3 (located in nucleus) [GO_REF:0000008]